TorsinA-TorsinB complex
Homo sapiens, CORUM

Functions: blood circulation
Cell line: brain
Purification: coimmunoprecipitation
Reference: PMID 15147511

Subunits (2):
- TOR1B (torsin family 1 member B): Torsin-1B
- TOR1A (torsin family 1 member A): Torsin-1A
